# retromer complex
Organism: Saccharomyces cerevisiae S288C
Source: CYC2008 curated catalogue

Subunits:
1. PEP8
2. VPS17
3. VPS29
4. VPS35
5. VPS5

Method: Affinity Capture-Western,Reconstituted Complex,Co-purification
References: PMID 9700157